# dihydrorhizobitoxine desaturase
EC 1.14.19.61
Class: Oxidoreductases > Acting on paired donors, with incorporation or reduction of molecular oxygen > With oxidation of a pair of donors resulting in the reduction of O2 to two molecules of water
Systematic name: dihydrorhizobitoxine,ferredoxin:oxygen oxidoreductase (3,4 trans-dehydrogenating)
Also called: rtxC (gene name)

## Reaction
* dihydrorhizobitoxine + 2 reduced ferredoxin [iron-sulfur] cluster + O2 + 2 H+ = rhizobitoxine + 2 oxidized ferredoxin [iron-sulfur] cluster + 2 H2O

## Reactions in KEGG
* Dihydrorhizobitoxine + 2 Reduced ferredoxin + Oxygen + 2 H+ <=> Rhizobitoxine + 2 Oxidized ferredoxin + 2 H2O (R12074)

## Substrates
* dihydrorhizobitoxine; reduced ferredoxin [iron-sulfur] cluster; O2; H+

## Products
* rhizobitoxine; oxidized ferredoxin [iron-sulfur] cluster; H2O

## Comment
* The enzyme, characterized from the bacterium Bradyrhizobium elkanii, catalyses the final step in the biosynthesis of the nodulation enhancer compound rhizobitoxine.

## Orthologs
* dihydrorhizobitoxine desaturase (rtxC, K22875)

## History
* EC 1.14.19.61 created 2018

## References
* Yasuta T et al. DNA sequence and mutational analysis of rhizobitoxine biosynthesis genes in Bradyrhizobium elkanii. Appl Environ Microbiol 67:4999-5009 (2001) PMID:11679318
* Okazaki S et al. Bradyrhizobium elkanii rtxC gene is required for expression of symbiotic phenotypes in the final step of rhizobitoxine biosynthesis. Appl Environ Microbiol 70:535-41 (2004) PMID:14711685
